L,D-transpeptidase
KEGG ortholog K21470
Symbol: ldtD

## Functional classification
- KEGG Orthology (KO) > Brite Hierarchies > Protein families: metabolism > Peptidases and inhibitors
- KEGG Orthology (KO) > Brite Hierarchies > Protein families: metabolism > Peptidoglycan biosynthesis and degradation proteins
- Peptidases and inhibitors > Cysteine peptidases > Family C82
- Peptidoglycan biosynthesis and degradation proteins > Peptidoglycan biosynthesis and degradation > Transpeptidase

## Genes in model organisms
- Escherichia coli K-12 MG1655: ldtD

## Cross-references
- COG: COG2989
- GO: 0071972

## References
- Magnet S et al. Identification of the L,D-transpeptidases for peptidoglycan cross-linking in Escherichia coli. J Bacteriol 190:4782-5 (2008) doi:10.1128/JB.00025-08
